Automatic matches of the figure's words to Homo sapiens gene names (unchecked): CHAT, CAV2, CAV3, BCR, CYC1, PI3, HRC, ACHE, PLN, C2, HLA-DRB1, MB, JAK2, GAA, MCU, POR, PROC

Caption: KEGG pathway for calcium mediates signaling and cholinergic synapse. The red boxes indicate the possible proteins targets of compounds.
Paper: Cucumis sativus L. Seeds Ameliorate Muscular Spasm-Induced Gastrointestinal and Respiratory Disorders by Simultaneously Inhibiting Calcium Mediated Signaling Pathway. Muqeet Wahid, et al. Pharmaceuticals (Basel). 2021 Nov;14(11):1197. PMC8624829, F5
Pathway figure: Cucumis sativus L. Seeds Ameliorate Muscular Spasm-Induced Gastrointestinal and Respiratory Disorders by Simultaneously Inhibiting Calcium Mediated Signaling Pathway
